Compound: Cryptophycin 1
KEGG compound C16877
Also called: Cryptophycin

Properties
Formula: C35H43ClN2O8
Exact mass: 654.2708
Mol weight: 655.17

Cross-references
CAS: 124689-65-2
PubChem: 135626069
KNApSAcK: C00033733
